Reaction: menaquinol-12 (MNXM12231) + NADP(+) (MNXM5) = menaquinone-12 (MNXM19278) + H(+) (MNXM1) + NADPH (MNXM738702)
Mass and charge balanced.
Compounds:
- menaquinol-12 (MNXM12231; chebi:84550), C71H106O2, charge 0, SMILES CC(C)=CCC/C(C)=C/CC/C(C)=C/CC/C(C)=C/CC/C(C)=C/CC/C(C)=C/CC/C(C)=C/CC/C(C)=C/CC/C(C)=C/CC/C(C)=C/CC/C(C)=C/CC/C(C)=C/CC1=C(C)C(O)=C2C=CC=CC2=C1O
- NADP(+) (MNXM5; chebi:58349), C21H25N7O17P3, charge -3, SMILES NC(=O)C1=CC=C[N+]([C@@H]2O[C@H](COP(=O)([O-])OP(=O)([O-])OC[C@H]3O[C@@H](N4C=NC5=C4N=CN=C5N)[C@H](OP(=O)([O-])[O-])[C@@H]3O)[C@@H](O)[C@H]2O)=C1
- menaquinone-12 (MNXM19278; metacycM:CPD-9722), C71H104O2, charge 0, SMILES CC(C)=CCC/C(C)=C/CC/C(C)=C/CC/C(C)=C/CC/C(C)=C/CC/C(C)=C/CC/C(C)=C/CC/C(C)=C/CC/C(C)=C/CC/C(C)=C/CC/C(C)=C/CC/C(C)=C/CC1=C(C)C(=O)C2=C(C=CC=C2)C1=O
- H(+) (MNXM1; mnx:PROTON), H, charge 1, SMILES [H+]
- NADPH (MNXM738702; chebi:57783), C21H26N7O17P3, charge -4, SMILES NC(=O)C1=CN([C@@H]2O[C@H](COP(=O)([O-])OP(=O)([O-])OC[C@H]3O[C@@H](N4C=NC5=C4N=CN=C5N)[C@H](OP(=O)([O-])[O-])[C@@H]3O)[C@@H](O)[C@H]2O)C=CC1

The same reaction in each source database:
- ModelSEED: NADPH + H+ + MK-12 = NADP + MKH2-12

Names: quinone reductase; DT-diaphorase; NAD(P)H dehydrogenase; NAD(P)H dehydrogenase (quinone); NAD(P)H menadione reductase; NAD(P)H-quinone dehydrogenase; NAD(P)H-quinone oxidoreductase; NAD(P)H2 dehydrogenase (quinone); NAD(P)H: (quinone-acceptor)oxidoreductase; NAD(P)H: menadione oxidoreductase; NAD(P)H:(quinone-acceptor) oxidoreductase; NAD(P)H:quinone oxidoreductase; NADH-menadione reductase; NQO1; NQOR-RXN.c.metaexp.CPD-12129_CPD-9722_NADP_NADPH; QR1; dehydrogenase, reduced nicotinamide adenine dinucleotide (phosphate, quinone); diaphorase; flavoprotein NAD(P)H-quinone reductase; menadione oxidoreductase; menadione reductase; naphthoquinone reductase; p-benzoquinone reductase; phylloquinone reductase; reduced NAD(P)H dehydrogenase; reduced nicotinamide-adenine dinucleotide (phosphate) dehydrogenase; viologen accepting pyridine nucleotide oxidoreductase; vitamin K reductase; vitamin-K reductase; NQOR-RXN.d.metaexp.CPD-12129_CPD-9722_NADP_NADPH
EC numbers: 1.6.5.2 (NAD(P)H dehydrogenase (quinone))
Source identifiers: ModelSEED rxn36820, ModelSEED rxn36898
MetaNetX MNXR182060
